Relations of Homo sapiens VCPKMT in Comparative Toxicogenomics Database, through Pathway Commons

VCPKMT is affected by (-)-epigallocatechin 3-gallate [PMID 22079256]; 1,1,1-Trichloro-2-(o-chlorophenyl)-2-(p-chlorophenyl)ethane [PMID 19371625]; Lactic Acid [PMID 30851411]; N(alpha)-methyl-L-tryptophan [PMID 31054353]; Resveratrol [PMID 19371625, 23557933]; Selenium [PMID 19244175]; bisphenol A [PMID 19371625]; cisplatin [PMID 27392435]; copper(II) sulfate [PMID 19549813]; crocidolite asbestos [PMID 18687144]; cylindrospermopsin [PMID 24921660]; diethylstilbestrol [PMID 36621641]; genistein [PMID 19371625]; hydrogen peroxide [PMID 20044591]; ketoconazole [PMID 36621641]; methyl methanesulfonate [PMID 23649840]; ozone [PMID 35430440]; paracetamol [PMID 21420995]; potassium chromate [PMID 22079256]; zearalenone [PMID 19371625].